Organism: Staphylococcus aureus (strain Mu3 / ATCC 700698)

Sub-pathway: 5-aminolevulinate from L-glutamyl-tRNA(Glu)
Step 1 of 2: Glutamyl-tRNA reductase, gene hemA (SAHV_1659), UniProt A7X393, EC 1.2.1.70
  (S)-4-amino-5-oxopentanoate + tRNA(Glu) + NADP(+) = L-glutamyl-tRNA(Glu) + NADPH + H(+) [RHEA:12344]
  Function: Catalyzes the NADPH-dependent reduction of glutamyl-tRNA(Glu) to glutamate 1-semialdehyde (GSA).
  Evidence for the pathway: by sequence model
Step 2 of 2: Glutamate-1-semialdehyde 2,1-aminomutase 1, gene hemL1 (SAHV_1654), UniProt A7X388, EC 5.4.3.8
  (S)-4-amino-5-oxopentanoate = 5-aminolevulinate [RHEA:14265]
  Cofactors: pyridoxal 5'-phosphate
  Location: Cytoplasm
  Evidence for the pathway: by sequence model
Step 2 of 2: Glutamate-1-semialdehyde 2,1-aminomutase 2, gene hemL2 (SAHV_1849), UniProt A7X3X9, EC 5.4.3.8
  (S)-4-amino-5-oxopentanoate = 5-aminolevulinate [RHEA:14265]
  Cofactors: pyridoxal 5'-phosphate
  Location: Cytoplasm
  Evidence for the pathway: by sequence model

Sub-pathway: coproporphyrinogen-III from 5-aminolevulinate
Step 2 of 4: Porphobilinogen deaminase, gene hemC (SAHV_1657), UniProt A7X391, EC 2.5.1.61
  4 porphobilinogen + H2O = hydroxymethylbilane + 4 NH4(+) [RHEA:13185]
  Cofactors: dipyrromethane
  Evidence for the pathway: by sequence model
Step 4 of 4: Uroporphyrinogen decarboxylase, gene hemE (SAHV_1819), UniProt A7X3T8, EC 4.1.1.37
  uroporphyrinogen III + 4 H(+) = coproporphyrinogen III + 4 CO2 [RHEA:19865]
  Location: Cytoplasm
  Function: Catalyzes the decarboxylation of four acetate groups of uroporphyrinogen-III to yield coproporphyrinogen-III.
  Evidence for the pathway: by sequence model

Pathway: protoporphyrin-IX biosynthesis (porphyrin-containing compound metabolism) in Staphylococcus aureus (strain Mu3 / ATCC 700698).
